Kinetic measurements of one enzymatic reaction
Pyrococcus horikoshii: amino-acid racemase (EC 5.1.1.10), PH0138 (O57878). Source: First characterization of an archaeal amino acid racemase with broad substrate specificity from the hyperthermophile Pyrococcus horikoshii OT-3 (PMID 28343923).
  forward direction; cofactor Pyridoxal phosphate; rate law Michaelis-Menten; recombinant; 80 °C; concentration(unknown compound) 0.01 mg/ml, concentration(L-Isoleucine) 0.002 to 0.02 M, kcat/Km(L-Isoleucine) 5500 ± 330 M^-1 s^-1, Km(L-Isoleucine) 0.00394 ± 0.000225 M, Vmax 0.0002383 ± 4.4e-06 mol s^-1 g^-1, concentration(Pyridoxal phosphate) 4e-05 M

Reaction: L-Isoleucine <-> D-Isoleucine (SABIO-RK)